Organism: Homo sapiens

Regulation collected from pathway and interaction resources:
- AR (Androgen receptor) regulates transcription of [this gene product] [HTRIdb; PMID 20610535]
- Binding partners, no direction known: UBQLN4 [HPRD, SPIKE; PMID 16713569]

Intercellular roles and location: intracellular, plasma membrane, plasma membrane transmembrane, transmembrane, transmembrane predicted

Target: ITPRIPL1
Identifier: Q6GPH6
Protein name: Inositol 1,4,5-trisphosphate receptor-interacting protein-like 1